Type: synthetic organic

Targets:
- MT1 receptor [MTNR1A] (antagonist; pKi 8.4-9.3; human; PMID 12764576)
- MT2 receptor [MTNR1B] (antagonist; pKi 6.8-7.0; human; PMID 12764576)

Ligand: S26131